Ortholog: two-component system, sensor histidine kinase SagS
KEGG ortholog K20973
Symbol: sagS
EC: 2.7.13.3

## Pathways
- Two-component system (map02020)
- Biofilm formation - Pseudomonas aeruginosa (map02025)

## Functional classification
- KEGG Orthology (KO) > Brite Hierarchies > Protein families: metabolism > Protein kinases
- KEGG Orthology (KO) > Brite Hierarchies > Protein families: signaling and cellular processes > Two-component system
- Enzymes > 2. Transferases > 2.7  Transferring phosphorus-containing groups > 2.7.13  Protein-histidine kinases > 2.7.13.3  histidine kinase
- Protein kinases > Histidine kinases > Other
- Two-component system > Other families > SagS-HptB-HsbR (swarming activity and biofilm formation)

## Genes in model organisms
- Pseudomonas aeruginosa PAO1: PA2824

## Cross-references
- COG: COG0642 COG0745 COG0784
- GO: 0000155

## References
- Petrova OE and Sauer K. SagS contributes to the motile-sessile switch and acts in concert with BfiSR to enable Pseudomonas aeruginosa biofilm formation. J Bacteriol 193:6614-28 (2011) doi:10.1128/JB.00305-11
- Hsu JL et al. Characterization of the histidine-containing phosphotransfer protein B-mediated multistep phosphorelay system in Pseudomonas aeruginosa PAO1. J Biol Chem 283:9933-44 (2008) doi:10.1074/jbc.M708836200
